C1b-C1x:O2b+*-*+C1y:C2b-C2x; C2b-C1y:*-C1x:C1b+C2c-C1x+C1d; C2b-C2x:*-*:C1b+C2c-C1x+C2y; C2c-C1d:*-O1a:C1a+C1b+C2b-C1a+C1b+C1y; C2c-C2y:*-*:C1a+C1b+C2b-C1a+C1x+C2x
KEGG reaction class RC03102 (atom-type changes at the reaction centre, the different atoms and the matched atoms)

## Substrate-product pairs
* trans,trans-Farnesyl diphosphate / (+)-epi-alpha-Bisabolol

## Reactions
* trans,trans-Farnesyl diphosphate + H2O <=> (+)-epi-alpha-Bisabolol + Diphosphate (R10274)

## Pathways
* Sesquiterpenoid and triterpenoid biosynthesis (rn00909)

## Orthologs
* (+)-epi-alpha-bisabolol synthase [EC:4.2.3.138] (K21984)
